Signed pathway graph from BioCarta. Organism: Homo sapiens.

- APP inhibits (-) F IXa 0-0
- APP promotes (+) platelet activation (process)
- SERPINE1 inhibits (-) PLG 0-0
- SERPINE1 promotes (+) platelet activation (process)
- ADP promotes (+) platelet activation (process)
- Ca2+ activates or gives rise to (+) F IXa 0-0
- Epinephrine promotes (+) platelet activation (process)
- F XIa 0-0 activates or gives rise to (+) F IXa 0-0
- F2 0-0 promotes (+) platelet activation (process)
- F9 activates or gives rise to (+) F IXa 0-0
- PLAT activates or gives rise to (+) PLG 0-0
- PLAU activates or gives rise to (+) PLG 0-0
- Plasminogen activates or gives rise to (+) PLG 0-0
- amyloid-beta 0-0 promotes (+) platelet activation (process)
- collagen IV promotes (+) platelet activation (process)

Genes (7): APP, F2, F9, PLAT, PLAU, PLG, SERPINE1

Pathway: platelet amyloid precursor protein pathway